Lsp1: innate immunity interactions
Curated in InnateDB. Organism: Mus musculus.

- Cd40 physically associates with Lsp1 (physical association). anti bait coimmunoprecipitation, T cell, spleen, PMID 22685601